Avermectin B2a monosaccharide (cpd08770) in ModelSEED biochemistry

formula C41H62O12, charge 0, mass 746.0; SMILES CCC(C)[C@H]1O[C@@]2(C[C@@H]3C[C@@H](C/C=C(\C)[C@@H](O[C@H]4C[C@H](OC)[C@@H](O)[C@H](C)O4)[C@@H](C)/C=C/C=C4\CO[C@@H]5[C@H](O)C(C)=C[C@@H](C(=O)O3)[C@]45O)O2)C[C@H](O)[C@@H]1C; InChIKey AIAMVBSMPZPBPX-QPBPBONSSA-N

KEGG C11973

Formed in:
- dTDP-L-oleandrose + Avermectin B2a aglycone <=> H+ + dTDP + Avermectin B2a monosaccharide (rxn04345, EC 2.4.1.-)
Consumed in:
- dTDP-L-oleandrose + Avermectin B2a monosaccharide <=> H+ + dTDP + Avermectin B2a (rxn04346, EC 2.4.1.-)